L-tryptophan degradation XI (mammalian, via kynurenine)

Organisms with evidence: Felis catus, Homo sapiens, Mus musculus, Rattus norvegicus
Source: MetaCyc
The source copy stores no step order; order and directions below are inferred from shared metabolites.

Steps:
1. L-tryptophan + oxygen => N-Formyl-L-kynurenine (EC 1.13.11.11, 1.13.11.52; RXN-8665)
   enzyme: L-tryptophan 2,3-dioxygenase [Homo sapiens], encoded by IDO1 (P14902); cofactors: heme b
   enzyme: tryptophan 2,3-dioxygenase [Homo sapiens], encoded by TDO2 (P48775); cofactors: heme b
   enzyme: tryptophan 2,3-dioxygenase [Saccharomyces cerevisiae], encoded by BNA2 (YJR078W)
   enzyme: tryptophan 2,3-dioxygenase [Streptomyces anulatus], encoded by acmG (D6R243)
   enzyme: tryptophan 2,3-dioxygenase [Cupriavidus metallidurans], encoded by kynA; located in cytosol
2. N-Formyl-L-kynurenine + H2O => L-kynurenine + formate + H+ (EC 3.5.1.9; ARYLFORMAMIDASE-RXN)
   enzyme: kynurenine formamidase, gene not recorded (protein kynurenine formamidase I); inhibited by dithionite, sulfite, Ag+, arsenate, fluoride, Zn2+, Cu2+, Hg2+
   enzyme: kynurenine formamidase [Mus musculus], encoded by Afmid (Q8K4H1)
   enzyme: kynurenine formamidase, gene not recorded (protein kynurenine formamidase II); inhibited by sulfite, Cu2+, Zn2+, Hg2+, Ag+, fluoride, dithionite, arsenate
   enzyme: kynurenine formamidase [Streptomyces anulatus], encoded by acmF (D6R242)
   enzyme: arylformamidase [Saccharomyces cerevisiae], encoded by BNA3 (YJL060W)
   enzyme: kynurenine formamidase, gene not recorded; inhibited by EDTA
   enzyme: arylformamidase [Cupriavidus metallidurans], encoded by kynB; located in cytosol
3. L-kynurenine + oxygen + NADPH + H+ => 3-hydroxy-L-kynurenine + H2O + NADP+ (EC 1.14.13.9; KYNURENINE-3-MONOOXYGENASE-RXN)
   enzyme: kynurenine 3-monooxygenase [Streptosporangium sibiricum], encoded by sibC (C0LTL7)
   enzyme: kynurenine 3-monooxygenase [Saccharomyces cerevisiae], encoded by BNA4 (YBL098W); located in mitochondrial outer membrane
   enzyme: kynurenine 3-monooxygenase [Homo sapiens], encoded by KMO (O15229); cofactors: FAD; inhibited by (3-nitrobenzoyl)alanine, chloride, pyridoxal 5'-phosphate (noncompetitive); located in mitochondrial outer membrane
4. 3-hydroxy-L-kynurenine + H2O => H+ + 3-hydroxyanthranilate + L-alanine (EC 3.7.1.3; 3-HYDROXY-KYNURENINASE-RXN)
   enzyme: 3-hydroxy-L-kynurenine hydrolase [Rattus norvegicus], encoded by Kynu (P70712); cofactors: pyridoxal 5'-phosphate
   enzyme: kynureninase [Homo sapiens], encoded by KYNU (Q16719)
   enzyme: kynureninase [Saccharomyces cerevisiae], encoded by BNA5 (YLR231C)
5. L-kynurenine + H2O => anthranilate + L-alanine + H+ (EC 3.7.1.3; KYNURENINASE-RXN)
   enzyme: kynurenine hydrolase [Rattus norvegicus], encoded by Kynu (P70712); cofactors: pyridoxal 5'-phosphate
   enzyme: kynureninase [Pseudomonas fluorescens], encoded by kyn (P83788); cofactors: pyridoxal 5'-phosphate
   enzyme: kynureninase [Homo sapiens], encoded by KYNU (Q16719)
   follows step 2
6. anthranilate + oxygen + FADH2 => H+ + 3-hydroxyanthranilate + H2O + FAD (EC 1.14.14.8; RXN-10724)
   enzyme: anthranilate hydroxylase [Geobacillus thermodenitrificans], encoded by GTNG_3160
7. 3-hydroxyanthranilate + oxygen => 2-amino-3-carboxymuconate-6-semialdehyde (EC 1.13.11.6; 1.13.11.6-RXN)
   enzyme: 3-hydroxyanthranilate 3,4-dioxygenase, gene not recorded (protein 3-hydroxyanthranilate 3,4-dioxygenase subunit); cofactors: an iron-sulfur cluster
   enzyme: 3-hydroxyanthranilate 3,4-dioxygenase [Geobacillus thermodenitrificans], encoded by nbaC (A4IT48)
   enzyme: 3-hydroxyanthranilate 3,4-dioxygenase [Pseudomonas fluorescens], encoded by nbaC (Q83V26); activated by Fe2+ (allosteric); inhibited by Cd2+, Zn2+, Cu2+
   enzyme: 3-hydroxyanthranilate 3,4-dioxygenase [Saccharomyces cerevisiae], encoded by BNA1 (YJR025C)
   enzyme: 3-hydroxyanthranilate 3,4-dioxygenase [Homo sapiens], encoded by HAAO (P46952); cofactors: Fe2+; inhibited by Cd2+, Zn2+, 3-hydroxybenzoate; located in cytosol
   follows step 4
8. 2-amino-3-carboxymuconate-6-semialdehyde + H+ => (2Z,4E)-2-amino-6-oxohexa-2,4-dienoate + CO2 (EC 4.1.1.45; AMINO-CARBOXYMUCONATE-SEMIALDEHYDE-RXN)
   enzyme: 2-amino-3-carboxymuconate 6-semialdehyde decarboxylase [Pseudomonas fluorescens], encoded by nbaD (Q83V25)
   enzyme: 2-amino 3-carboxymuconate 6-semialdehyde decarboxylase [Homo sapiens], encoded by ACMSD (Q8TDX5); activated by Fe2+, Co2+; inhibited by kynurenate, Cr3+, Cd2+, Zn2+, picolinate, quinolinate, Fe3+
   enzyme: 2-amino-3-carboxymuconate-6-semialdehyde decarboxylase [Geobacillus thermodenitrificans], encoded by nbaD (A4IT47)
9. (2Z,4E)-2-amino-6-oxohexa-2,4-dienoate + NAD+ + H2O => (2Z,4E)-2-aminomuconate + NADH + 2 H+ (EC 1.2.1.32; 1.2.1.32-RXN)
   enzyme: 2-aminomuconic 6-semialdehyde dehydrogenase [Pseudomonas sp. AP3], encoded by amnC (Q9KWS5); inhibited by p-chloromercuribenzoate, Hg2+, Ag+
   enzyme: 2-aminomuconate semialdehyde dehydrogenase, gene not recorded
   enzyme: 2-aminomucoate semialdehyde dehydrogenase [Pseudomonas oleovorans], encoded by amnC (O68391)
   enzyme: 2-aminomuconate semialdehyde dehydrogenase [Comamonas testosteroni], encoded by cnbD (Q38M39)
   enzyme: 2-aminomuconate 6-semialdehyde dehydrogenase [Pseudomonas fluorescens], encoded by nbaE (Q83V33)
   enzyme: 2-aminomuconate-semialdehyde dehydrogenase, gene not recorded; inhibited by p-chloromercuribenzoate, Co2+, Hg2+, Cu2+, Ni2+
   enzyme: 2-aminomuconate 6-semialdehyde dehydrogenase [Homo sapiens], encoded by ALDH8A1 (Q9H2A2); located in cytoplasm
10. H2O + (2Z,4E)-2-aminomuconate => (3E)-2-oxohex-3-enedioate + ammonium (EC 3.5.99.5; 3.5.99.5-RXN)
   enzyme: 2-aminomuconate deaminase [Pseudomonas fluorescens], encoded by nbaF (Q83V27)
   enzyme: 2-aminomuconate deaminase [Pseudomonas sp. AP3], encoded by amnD (Q9KWS2); inhibited by Pb2+, Cu2+, Hg2+
   enzyme: 2-aminomuconate deaminase [Pseudomonas oleovorans], encoded by P81593
   enzyme: 2-aminomuconate deaminase, gene not recorded (protein 2-aminomuconate deaminase subunit)
11. (3E)-2-oxohex-3-enedioate + NADH + H+ => 2-oxoadipate + NAD+ (EC 1.1.1.-; 2-AMINOMUCONATE-REDUCTASE-RXN)
   no enzyme is linked to this step in the database
12. 2-oxoadipate + NAD+ + coenzyme A => CO2 + NADH + glutaryl-CoA (EC 1.2.1.105; 2-KETO-ADIPATE-DEHYDROG-RXN)
   enzyme: 2-oxoadipate dehydrogenase [Homo sapiens], encoded by DHTKD1 (Q96HY7)
13. L-kynurenine + 2-oxoglutarate <=> L-glutamate + 4-(2-aminophenyl)-2,4-dioxobutanoate (EC 2.6.1.7; 2.6.1.7-RXN)
   enzyme: kynurenine oxoglutarate aminotransferase [Homo sapiens], encoded by GOT2 (P00505); located in mitochondrion
   enzyme: kynurenine-oxoglutarate transaminase [Escherichia coli], encoded by aspC (b0928); cofactors: pyridoxal 5'-phosphate; inhibited by 2-methylaspartate (allosteric), maleate (competitive); located in cytosol
   enzyme: kynurenine--oxoglutarate transaminase [Homo sapiens], encoded by CCBL2 (Q6YP21); cofactors: pyridoxal 5'-phosphate
   enzyme: kynurenine-α aminoadipate aminotransferase [Homo sapiens], encoded by AADAT (Q8N5Z0)
   enzyme: kynurenine aminotransferase [Homo sapiens], encoded by CCBL1 (Q16773); cofactors: pyridoxal 5'-phosphate; inhibited by L-tryptophan, 3-(indol-3-yl)acrylate, 3-(1H-indol-3-yl)propanoate, tris, indole-3-lactate, (indol-3-yl)acetate, (indol-3-yl)pyruvate, L-cysteine
   follows step 2
14. 4-(2-aminophenyl)-2,4-dioxobutanoate => kynurenate + H2O + H+ (RXN-10720; spontaneous)
15. kynurenate + oxygen + a reduced unknown electron carrier => 7,8-dihydro-7,8-dihydroxykynurenate + an oxidized unknown electron carrier (EC 1.14.99.2; KYNURENINE-78-HYDROXYLASE-RXN)
   no enzyme is linked to this step in the database
16. 7,8-dihydro-7,8-dihydroxykynurenate + NAD+ => 7,8-dihydroxykynurenate + NADH (EC 1.3.1.18; 1.3.1.18-RXN)
   no enzyme is linked to this step in the database
17. oxygen + 7,8-dihydroxykynurenate => 5-(3-carboxy-3-oxopropenyl)-4,6-dihydroxypyridine-2-carboxylate + H+ (EC 1.13.11.10; 1.13.11.10-RXN)
   no enzyme is linked to this step in the database
18. 5-(3-carboxy-3-oxopropenyl)-4,6-dihydroxypyridine-2-carboxylate + a reduced unknown electron carrier => 5-(3-carboxy-3-oxopropyl)-4,6-dihydroxypyridine-2-carboxylate + an oxidized unknown electron carrier (EC 1.3.1.-; RXN-22056)
   no enzyme is linked to this step in the database
19. 5-(3-carboxy-3-oxopropyl)-4,6-dihydroxypyridine-2-carboxylate + H+ => 5-(2'-formylethyl)-4,6-dihydroxypicolinate + CO2 (EC 4.1.1.-; RXN-22057)
   no enzyme is linked to this step in the database
20. 5-(2'-formylethyl)-4,6-dihydroxypicolinate + NADP+ + H2O => 5-(2'-carboxyethyl)-4,6-dihydroxypicolinate + NADPH + 2 H+ (EC 1.2.1.-; RXN-22058)
   no enzyme is linked to this step in the database
21. (2Z,4E)-2-amino-6-oxohexa-2,4-dienoate => picolinate + H2O + H+ (RXN-10723; spontaneous)
   follows step 8
22. 3-hydroxy-L-kynurenine + 2-oxoglutarate <=> 4-(2-amino-3-hydroxyphenyl)-2,4-dioxobutanoate + L-glutamate (EC 2.6.1.7; RXN-10721)
   enzyme: kynurenine--oxoglutarate transaminase [Homo sapiens], encoded by CCBL2 (Q6YP21); cofactors: pyridoxal 5'-phosphate
   enzyme: kynurenine aminotransferase [Homo sapiens], encoded by AADAT (Q8N5Z0)
   follows step 3
23. 4-(2-amino-3-hydroxyphenyl)-2,4-dioxobutanoate => xanthurenate + H2O (RXN-10722; spontaneous)

Genes (35): IDO1, TDO2, BNA2, acmG, kynA, Afmid, acmF, BNA3, kynB, sibC, BNA4, KMO, Kynu, KYNU, BNA5, kyn, GTNG_3160, nbaC, BNA1, HAAO, nbaD, ACMSD, amnC, cnbD, nbaE, ALDH8A1, nbaF, amnD, P81593, DHTKD1, GOT2, aspC, CCBL2, AADAT, CCBL1

Identifier: PWY-6309
Pathway class: L-tryptophan Degradation
Sub-pathways: L-tryptophan degradation to 2-amino-3-carboxymuconate semialdehyde; 2-amino-3-carboxymuconate semialdehyde degradation to glutaryl-CoA; L-tryptophan degradation I (via anthranilate)
Expected taxonomic range: Mammalia
Key reactions: tryptophan 2,3-dioxygenase; kynurenine aminotransferase I
References: PMID 18282734, 2384749, 18027945, 12763538, 8764597, 19141084, 9784247, 18182052, 18032661, 9291104, 18603814, 18220779, 16942634, 15018833, 19268309

Summary:
General Background

In mammals L-tryptophan is an essential amino acid that must be obtained in the diet. It is utilized in protein synthesis and in biosynthesis of the neurotransmitter serotonin. It is catabolized via the kynurenine pathway in most tissues. This pathway is the major catabolic route of L-tryptophan in mammals, as well as an anabolic source of NAD+. L-tryptophan is also catabolized via the serotonergic pathway in the central nervous system (CNS), producing serotonin and other indoleamines. Metabolites of the kynurenine pathway are involved in many biological processes. In the CNS products of both pathways have consequences for the modulation of physiology and behavior and for the pathophysiology of some diseases (in [PMID 18282734], [PMID 9291104] and reviewed in [PMID 16942634] and [PMID 15018833]). See pathways L-tryptophan degradation to 2-amino-3-carboxymuconate semialdehyde and its pathway links and pathway serotonin and melatonin biosynthesis.

About This Pathway

The kynurenine pathway in mammalian liver is initiated by tryptophan 2,3-dioxygenase, EC 1.13.11.11. In mammalian brain and other peripheral tissues and cells the kynurenine pathway is initiated by indoleamine 2,3-dioxygenase EC 1.13.11.52. This is the first and rate-determining step of this pathway. In addition to the acidic metabolites shown in pathway L-tryptophan degradation to 2-amino-3-carboxymuconate semialdehyde, other reactions can form the acidic, neuroactive metabolites kynurenate, anthranilate, xanthurenate and picolinate, as shown in this pathway.

L-kynurenine can be enzymatically converted to the neuroactive compounds kynurenate (via transamination) or anthranilate (via hydrolysis). 3-hydroxy-L-kynurenine can be enzymatically transaminated to xanthurenate, possibly by the same enzyme that transaminates L-kynurenine. aminocarboxymuconate semialdehyde is an unstable intermediate in the kynurenine pathway that is transformed spontaneously into quinolinate (see linked pathway NAD biosynthesis from 2-amino-3-carboxymuconate semialdehyde), or enzymatically into 2-aminomuconate 6-semialdehyde. 2-aminomuconate 6-semialdehyde can undergo spontaneous cyclization to picolinate, or enzymatic conversion to 2-aminomuconate. picolinate has been identified in body fluids, including cerebrospinal fluid (in [PMID 19141084, 9291104, 18027945] and [PMID 19268309] and reviewed in [PMID 18220779]).

In rat brain slices, evidence has been presented that 3-hydroxyanthranilate may be preferentially produced by microsomal hydroxylation of anthranilate by unspecified hydroxylases [PMID 2384749]. However, mouse studies supported the formation of 3-hydroxyanthranilate from 3-hydroxy-L-kynurenine in brain and from hydroxylation of anthranilate in peripheral tissues [PMID 8764597, 12763538]. Therefore, this remains to be investigated in other species and tissues (in [PMID 9784247]).

As noted above, metabolites of the kynurenine pathway are involved in many biological processes. Some of these metabolites are potentially toxic if their levels are increased in various disorders. The physiological functions of kynurenate, anthranilate, xanthurenate and picolinate are under investigation (reviewed in [PMID 18220779]). xanthurenate is a possible synaptic signaling molecule in brain [PMID 18182052]. Although quinolinate is neurotoxic, kynurenate and picolinate are neuroprotective (in [PMID 18032661]). anthranilate may be involved in oxidative stress and neuronal damage (reviewed in [PMID 19268309]).
